Text mining of the figure suggests these Homo sapiens genes: SOD1, CCS, CS

Caption: Possible fates of disulfide reduced SOD1 in the G93A/CCS mouse. Shown are possible models for how reduction of the SOD1 disulfide may be on the pathway to disease in the G93A/CCS mouse. While over-expressed CCS interacts productively with WT SOD1 to oxidize the disulfide, a fraction of misfolded G93A SOD1 is a poor substrate for over-expressed CCS and remains in the disulfide-reduced state, resulting in SOD1 recruitment to either the mitochondria or the secretory pathway.
Paper: Biological effects of CCS in the absence of SOD1 enzyme activation: implications for disease in a mouse model for ALS. Jody B. Proescher, et al. Hum Mol Genet. 2008 Jun 15;17(12):1728-1737. PMC2900889, F8
Pathway figure: Possible fates of disulfide reduced SOD1 in the G93A/CCS mouse
